Pattern diagram shows that ANXA6 regulates autophagy via inhibiting the PI3K/AKT/mTOR pathway to induce radioresistance of NPC
ANXA6 Contributes to Radioresistance by Promoting Autophagy via Inhibiting the PI3K/AKT/mTOR Signaling Pathway in Nasopharyngeal Carcinoma. Qianping Chen, et al. Front Cell Dev Biol. 2020;8:232. PMC7176914, F5

A pattern diagram shows that ANXA6 regulates autophagy via inhibiting the PI3K/AKT/mTOR pathway to induce radioresistance of NPC. Irradiation (IR) increases the expression of ANXA6 in NPC cell lines and patient tumor tissues, which, in turn, directly inhibits the expression of PI3K and further reduces the phosphorylation of AKT and mTOR. The reduced p-mTOR increases the expression of Beclin-1 (a key activator of autophagy) and advances the formation of phagophore consisting of ATG16L1 (autophagy related 16-like 1), ATG12, ATG5 (autophagy related protein 5), and LC3 protein. Additionally, P62 binds to autophagosomal membrane protein LC3 and delivers itself to autophagosome, which ultimately leads to a decline of P62. Finally, autophagolysosome formed by the fusion of autophagosome and lysosome can phagocytize injured organelles to maintain/restore metabolic homeostasis, contributing to the radioresistance of NPC. Arrows represent promotion events, and blunt arrows indicate suppression events.
